RBBP8 (RB binding protein 8, endonuclease)
Homo sapiens, CollecTRI

Content: signed transcription factor to target gene interactions collected from curated and text-mined resources

Activated targets (1):
- ATM (ATM serine/threonine kinase): SIGNOR; PMID 22832221
